Organism: Bordetella avium (strain 197N)

Member: D-alanine--D-alanine ligase, gene ddl (BAV2877), UniProt Q2KVG4, EC 6.3.2.4
  2 D-alanine + ATP = D-alanyl-D-alanine + ADP + phosphate + H(+) [RHEA:11224]
  Cofactors: Mg(2+), Mn(2+)
  Location: Cytoplasm
  Function: Cell wall formation.
  Evidence for the pathway: by sequence model
Member: Biosynthetic peptidoglycan transglycosylase, gene mtgA (BAV3005), UniProt Q2KUU2, EC 2.4.99.28
  [GlcNAc-(1->4)-Mur2Ac(oyl-L-Ala-gamma-D-Glu-L-Lys-D-Ala-D-Ala)](n)-di-trans,octa-cis-undecaprenyl diphosphate + beta-D-GlcNAc-(1->4)-Mur2Ac(oyl-L-Ala-gamma-D-Glu-L-Lys-D-Ala-D-Ala)-di-trans,octa-cis-undecaprenyl diphosphate = [GlcNAc-(1->4)-Mur2Ac(oyl-L-Ala-gamma-D-Glu-L-Lys-D-Ala-D-Ala)](n+1)-di-trans,octa-cis-undecaprenyl diphosphate + di-trans,octa-cis-undecaprenyl diphosphate + H(+) [RHEA:23708]
  Location: Cell inner membrane; Single-pass membrane protein
  Evidence for the pathway: by sequence model
Member: UDP-N-acetylglucosamine 1-carboxyvinyltransferase, gene murA (BAV3312), UniProt Q2KTT8, EC 2.5.1.7
  phosphoenolpyruvate + UDP-N-acetyl-alpha-D-glucosamine = UDP-N-acetyl-3-O-(1-carboxyvinyl)-alpha-D-glucosamine + phosphate [RHEA:18681]
  Location: Cytoplasm
  Function: Cell wall formation. Adds enolpyruvyl to UDP-N-acetylglucosamine.
  Evidence for the pathway: by sequence model
Member: UDP-N-acetylmuramate--L-alanine ligase, gene murC (BAV2878), UniProt Q2KVG1, EC 6.3.2.8
  UDP-N-acetyl-alpha-D-muramate + L-alanine + ATP = UDP-N-acetyl-alpha-D-muramoyl-L-alanine + ADP + phosphate + H(+) [RHEA:23372]
  Location: Cytoplasm
  Evidence for the pathway: by sequence model
Member: UDP-N-acetylmuramoylalanine--D-glutamate ligase, gene murD (BAV2881), UniProt Q2KVF5, EC 6.3.2.9
  UDP-N-acetyl-alpha-D-muramoyl-L-alanine + D-glutamate + ATP = UDP-N-acetyl-alpha-D-muramoyl-L-alanyl-D-glutamate + ADP + phosphate + H(+) [RHEA:16429]
  Location: Cytoplasm
  Function: Cell wall formation. Catalyzes the addition of glutamate to the nucleotide precursor UDP-N-acetylmuramoyl-L-alanine (UMA).
  Evidence for the pathway: by sequence model
Member: UDP-N-acetylglucosamine--N-acetylmuramyl-(pentapeptide) pyrophosphoryl-undecaprenol N-acetylglucosamine transferase, gene murG (BAV2879), UniProt Q2KVG0, EC 2.4.1.227
  di-trans,octa-cis-undecaprenyl diphospho-N-acetyl-alpha-D-muramoyl-L-alanyl-D-glutamyl-meso-2,6-diaminopimeloyl-D-alanyl-D-alanine + UDP-N-acetyl-alpha-D-glucosamine = di-trans,octa-cis-undecaprenyl diphospho-[N-acetyl-alpha-D-glucosaminyl-(1->4)]-N-acetyl-alpha-D-muramoyl-L-alanyl-D-glutamyl-meso-2,6-diaminopimeloyl-D-alanyl-D-alanine + UDP + H(+) [RHEA:31227]
  Location: Cell inner membrane; Peripheral membrane protein; Cytoplasmic side
  Evidence for the pathway: by sequence model

Pathway: peptidoglycan biosynthesis (cell wall biogenesis) in Bordetella avium (strain 197N).
